Chorismate biosynthesis in Acidiphilium cryptum (strain JF-5)

Class: Metabolic intermediate biosynthesis

Sub-pathway: chorismate from D-erythrose 4-phosphate and phosphoenolpyruvate
Step 4 of 7: Shikimate dehydrogenase (NADP(+)), gene aroE (Acry_2761), UniProt A5G270, EC 1.1.1.25
  shikimate + NADP(+) = 3-dehydroshikimate + NADPH + H(+) [RHEA:17737]
  Function: Involved in the biosynthesis of the chorismate, which leads to the biosynthesis of aromatic amino acids. Catalyzes the reversible NADPH linked reduction of 3-dehydroshikimate (DHSA) to yield shikimate (SA).
  Evidence for the pathway: by sequence model
Step 6 of 7: 3-phosphoshikimate 1-carboxyvinyltransferase, gene aroA (Acry_0031), UniProt A5FUH8, EC 2.5.1.19
  3-phosphoshikimate + phosphoenolpyruvate => 5-O-(1-carboxyvinyl)-3-phosphoshikimate + phosphate [RHEA:21256]
  Location: Cytoplasm
  Function: Catalyzes the transfer of the enolpyruvyl moiety of phosphoenolpyruvate (PEP) to the 5-hydroxyl of shikimate-3-phosphate (S3P) to produce enolpyruvyl shikimate-3-phosphate and inorganic phosphate.
  Evidence for the pathway: by sequence model
Step 7 of 7: Chorismate synthase, gene aroC (Acry_1320), UniProt A5FY49, EC 4.2.3.5
  5-O-(1-carboxyvinyl)-3-phosphoshikimate = chorismate + phosphate [RHEA:21020]
  Cofactors: FMNH2
  Function: Catalyzes the anti-1,4-elimination of the C-3 phosphate and the C-6 proR hydrogen from 5-enolpyruvylshikimate-3-phosphate (EPSP) to yield chorismate, which is the branch point compound that serves as the starting substrate for the three terminal pathways of aromatic amino acid biosynthesis. This reaction introduces a second double bond into the aromatic ring system.
  Evidence for the pathway: by sequence model
